MNXR122928: (3R)-3-hydroxydecanoyl-[acyl-carrier protein] hydro-lyase

Reaction: O-(S-2E-decenoylpantetheine-4'-phosphoryl)-L-serine residue (MNXM6456) + H2O (WATER) = O-(S-3R-hydroxydecanoylpantetheine-4'-phosphoryl)-L-serine residue (MNXM728729)
Mass and charge balanced.
Compounds:
- O-(S-2E-decenoylpantetheine-4'-phosphoryl)-L-serine residue (MNXM6456; chebi:78467), C24H41N3O9PS*2, charge -1, SMILES [*]N[C@@H](COP(=O)([O-])OCC(C)(C)[C@@H](O)C(=O)NCCC(=O)NCCSC(=O)/C=C/CCCCCCC)C([*])=O
- H2O (WATER; mnx:WATER), H2O, charge 0, SMILES [H]O[H]
- O-(S-3R-hydroxydecanoylpantetheine-4'-phosphoryl)-L-serine residue (MNXM728729; chebi:78466), C24H43N3O10PS*2, charge -1, SMILES [*]N[C@@H](COP(=O)([O-])OCC(C)(C)[C@@H](O)C(=O)NCCC(=O)NCCSC(=O)C[C@H](O)CCCCCCC)C([*])=O
EC numbers: 2.3.1.85 (fatty-acid synthase system); 2.3.1.86 (fatty-acyl-CoA synthase system); 4.2.1.59 (3-hydroxyacyl-[acyl-carrier-protein] dehydratase)

The same reaction in each source database:
- MetaCyc RXN-9655 ((3R)-3-hydroxydecanoyl-[acyl-carrier protein] hydro-lyase; (3R)-3-hydroxydecanoyl-[acyl-carrier-protein] hydro-lyase; D-3-hydroxydecanoyl-[acyl-carrier protein] dehydratase; FabA; HDDase; beta-hydroxyacyl-ACP dehydrase; beta-hydroxyacyl-acyl carrier protein dehydratase; beta-hydroxydecanoate dehydrase; beta-hydroxydecanoyl thiol ester dehydrase): a (3R)-3-hydroxydecanoyl-[acp] => a (2E)-dec-2-enoyl-[acp] + H2O
- MetaCyc RXN66-628: a (3R)-3-hydroxydecanoyl-[acp domain within a fatty acid synthase] => a (2E)-dec-2-enoyl-[acp domain within a fatty acid synthase] + H2O
